Organism: Homo sapiens
Source: PhosphoSitePlus regulatory sites

Modified sites with a known effect (1):
- S472 phosphorylation: DFFSGTVsLPGLEPP | domain RelB_transactiv | function: molecular association, regulation | process: cell motility, induced; transcription, induced | protein binding: IkB-alpha (disrupted) | note: MMP3  transcription | PMID 25267645

Protein: RELB (RELB proto-oncogene, NF-kB subunit)
Protein type: Transcription factor
UniProt: Q01201
